Pathway figure: Corin and ANP in cardiovascular biology and disease
Paper: Corin in Natriuretic Peptide Processing and Hypertension. Yiqing Zhou, et al. Curr Hypertens Rep. ;16(2):415-415. PMC3941447, F1
Text mining of the figure suggests these Mus musculus genes: Corin, Hp, hf

Caption: Corin and ANP in cardiovascular biology and disease. Corin converts pro-ANP to ANP, which in return enhances cardiac function, renal sodium excretion, vasodilation, and uterine spiral artery remodeling. Defects in the corin and ANP pathway may lead to major diseases, such as cardiac hypertrophy (CH), heart failure (HF), hypertension (HP), chronic kidney disease (CKD), and pre-eclampsia (PE).
